# MCL1
Type: protein
Organism: Homo sapiens
Identifier: Q07820
Protein name: Induced myeloid leukemia cell differentiation protein Mcl-1

Targets:
- MCL1 down-regulates BAK1 by binding. PMID 17289999
- MCL1 down-regulates BAX by binding. PMID 17289999